Relations of Homo sapiens DEPDC1-AS1 in Comparative Toxicogenomics Database, through Pathway Commons

DEPDC1-AS1 is affected by leflunomide [PMID 28988120]; picene [PMID 32251684].